MNXR107634: UTP:1-phospho-alpha-D-galacturonate uridylyltransferase

Reaction: UDP-alpha-D-galacturonate (MNXM1092) + diphosphate (MNXM11) = UTP (MNXM1101474) + H(+) (MNXM1) + 1-phospho-alpha-D-galacturonate (MNXM2310)
Mass and charge balanced.
Compounds:
- UDP-alpha-D-galacturonate (MNXM1092; chebi:57635), C15H19N2O18P2, charge -3, SMILES O=C1C=CN([C@@H]2O[C@H](COP(=O)([O-])OP(=O)([O-])O[C@H]3O[C@H](C(=O)[O-])[C@H](O)[C@H](O)[C@H]3O)[C@@H](O)[C@H]2O)C(=O)N1
- diphosphate (MNXM11; chebi:33019), HO7P2, charge -3, SMILES [H]OP(=O)([O-])OP(=O)([O-])[O-]
- UTP (MNXM1101474; chebi:46398), C9H11N2O15P3, charge -4, SMILES O=C1C=CN([C@@H]2O[C@H](COP(=O)([O-])OP(=O)([O-])OP(=O)([O-])[O-])[C@@H](O)[C@H]2O)C(=O)N1
- H(+) (MNXM1; mnx:PROTON), H, charge 1, SMILES [H+]
- 1-phospho-alpha-D-galacturonate (MNXM2310; chebi:58186), C6H8O10P, charge -3, SMILES O=C([O-])[C@H]1O[C@H](OP(=O)([O-])[O-])[C@H](O)[C@@H](O)[C@H]1O
EC numbers: 2.7.7.-

The same reaction in each source database:
- KEGG R02634 (UTP:1-phospho-alpha-D-galacturonate uridylyltransferase; UDP-D-galacturonate pyrophospholylase): UDP-D-galacturonate + Diphosphate <=> 1-Phospho-alpha-D-galacturonate + UTP
- MetaCyc RXN-3: H+ + alpha-D-galacturonate 1-phosphate + UTP <=> UDP-alpha-D-galacturonate + diphosphate
- ModelSEED rxn01909 (UTP:1-Phospho-alpha-D-galacturonate uridylyltransferase; R02634; UDP-D-galacturonate pyrophospholylase): PPi + UDPgalacturonate = UTP + D-Galacturonate 1-phosphate
- ModelSEED rxn32069 (UTP:1-Phospho-alpha-D-galacturonate uridylyltransferase; UDP-D-galacturonate pyrophospholylase; rxn1124_g): PPi + UDPgalacturonate = UTP + D-Galacturonate 1-phosphate
- ModelSEED rxn32071 (UTP:1-Phospho-alpha-D-galacturonate uridylyltransferase; UDP-D-galacturonate pyrophospholylase; rxn1124_m): PPi + UDPgalacturonate = UTP + D-Galacturonate 1-phosphate
- ModelSEED rxn32072 (UTP:1-Phospho-alpha-D-galacturonate uridylyltransferase; UDP-D-galacturonate pyrophospholylase; rxn1124_p): PPi + UDPgalacturonate = UTP + D-Galacturonate 1-phosphate
- ModelSEED rxn32078 (UTP:1-Phospho-alpha-D-galacturonate uridylyltransferase; UDP-D-galacturonate pyrophospholylase; rxn1124_v): PPi + UDPgalacturonate = UTP + D-Galacturonate 1-phosphate
